An integrated model of the molecular pathway underlying light-mediated seed germination
From the Outside to the Inside: New Insights on the Main Factors That Guide Seed Dormancy and Germination. Chiara Longo, et al. Genes (Basel). 2021 Jan;12(1):52. PMC7824603, Figure 1

An integrated model of the molecular pathway underlying light-mediated seed germination. Updated model of the phyB-PIF1 signaling pathway regulating the seed germination process. PIF1 directly activates GAI and RVE1 expression, and in turn RVE1 directly induces PIF1. RVE1 interacts with the DELLA protein RGL2 to repress GA3ox2, while GAI interacts with DAG1 to repress GA3ox1. The transcription factors VOZ1 and VOZ2 also repress GA3ox1, downstream PIF1. Dotted arrow, indirect control; full arrow, direct control; Pr, phyB inactive form. Pfr, phyB active form.

Candidate Homo sapiens genes, from OCR of the figure and alias matching: PIF1, DAG1, RGL2
